Pathway: NAD(+) biosynthesis
Organism: Acinetobacter baumannii (strain AB0057)

Class: Cofactor biosynthesis

Sub-pathway: iminoaspartate from L-aspartate (dehydrogenase route)
Step 1 of 1: L-aspartate dehydrogenase, gene nadX (AB57_1031), UniProt B7I8C4, EC 1.4.1.21
  L-aspartate + NADP(+) + H2O = oxaloacetate + NH4(+) + NADPH + H(+) [RHEA:11784]
  L-aspartate + NAD(+) + H2O = oxaloacetate + NH4(+) + NADH + H(+) [RHEA:11788]
  Function: Specifically catalyzes the NAD or NADP-dependent dehydrogenation of L-aspartate to iminoaspartate.
  Evidence for the pathway: by sequence model
